OptFlux repository model Arabidopsis_core_model: serine synthesis
Organism: Arabidopsis thaliana
3 reactions and 6 genes.

1. PGA dehydrogenase (PGADH_h), EC 1.1.1.95
   3-Phosphoglycerate + Nicotinamide adenine dinucleotide <-> H+, proton + Nicotinamide adenine dinucleotide - reduced + 3-Phosphohydroxypyruvate  (chloroplast)
   Genes: AT3G19480 or EDA9 or PGDH

2. PSer aminotransferase (PSerAT_h), EC 2.6.1.52
   Glutamate + 3-Phosphohydroxypyruvate -> alpha-Ketoglutarate, 2-Oxoglutarate + O-Phosphoserine  (chloroplast)
   Genes: PSAT or AT2G17630

3. PSer phosphatase (PSerP_h), EC 3.1.3.3
   H2O, water + O-Phosphoserine -> Orthophosphate + Serine  (chloroplast)
   Genes: PSP

Genes: AT3G19480, EDA9, PGDH, PSAT, AT2G17630, PSP